Target: JARID2
Organism: Homo sapiens
Identifier: Q92833
Protein name: Protein Jumonji

Regulation collected from pathway and interaction resources:
AR (Androgen receptor) regulates transcription of JARID2 [HTRIdb; PMID 20610535]
FOXP3 (Forkhead box protein P3) regulates transcription of JARID2 [HTRIdb; PMID 20554955]
hsa-miR-155-5p targets the mRNA of JARID2 [miR2Disease, miRTarBase, miRecords; PMID 19759154, 23185331, 25097177, 26497687]
hsa-miR-125b targets the mRNA of JARID2 [miRecords; PMID 18056640]
Binding partners, no direction known: EZH2 [HINT, InnateDB; PMID 20075857, 20123894, 26496610, 27121947, 27739677, 29348366, 33479123, 33961781, 34591612, 24457600]; SUZ12 [HINT, InnateDB; PMID 20075857, 29348366, 31959557, 33479123, 33514705, 33961781, 24457600]

Intercellular roles and location: intracellular